Pathway: pyridoxine 5'-phosphate biosynthesis
Organism: Shewanella frigidimarina (strain NCIMB 400)

Class: Cofactor biosynthesis

Sub-pathway: pyridoxine 5'-phosphate from D-erythrose 4-phosphate
Step 1 of 5: D-erythrose-4-phosphate dehydrogenase, gene epd (Sfri_0648), UniProt Q087Q7, EC 1.2.1.72
  D-erythrose 4-phosphate + NAD(+) + H2O = 4-phospho-D-erythronate + NADH + 2 H(+) [RHEA:12056]
  Location: Cytoplasm
  Evidence for the pathway: by sequence model
Step 2 of 5: Erythronate-4-phosphate dehydrogenase, gene pdxB (Sfri_1392), UniProt Q084S1, EC 1.1.1.290
  4-phospho-D-erythronate + NAD(+) = (R)-3-hydroxy-2-oxo-4-phosphooxybutanoate + NADH + H(+) [RHEA:18829]
  Location: Cytoplasm
  Function: Catalyzes the oxidation of erythronate-4-phosphate to 3-hydroxy-2-oxo-4-phosphonooxybutanoate.
  Evidence for the pathway: by sequence model
Step 3 of 5: Phosphoserine aminotransferase, gene serC (Sfri_2129), UniProt Q081U0, EC 2.6.1.52
  O-phospho-L-serine + 2-oxoglutarate = 3-phosphooxypyruvate + L-glutamate [RHEA:14329]
  4-(phosphooxy)-L-threonine + 2-oxoglutarate = (R)-3-hydroxy-2-oxo-4-phosphooxybutanoate + L-glutamate [RHEA:16573]
  Cofactors: pyridoxal 5'-phosphate
  Location: Cytoplasm
  Evidence for the pathway: by sequence model
Step 4 of 5: 4-hydroxythreonine-4-phosphate dehydrogenase, gene pdxA (Sfri_3078), UniProt Q07YJ9, EC 1.1.1.262
  4-(phosphooxy)-L-threonine + NAD(+) = 3-amino-2-oxopropyl phosphate + CO2 + NADH [RHEA:32275]
  Cofactors: Zn(2+), Mg(2+), Co(2+)
  Location: Cytoplasm
  Evidence for the pathway: by sequence model
